Text mining of the figure suggests these Homo sapiens genes: ATP8A2, NDUFB3, TNFAIP1, WDTC1, SLCO1A2

Caption: A proposed mechanism of vitamin B12 transport cycle. ATP binding induces NBD closure. ATP hydrolysis triggers NBD opening that coincides with opening of translocation pathway to cytoplasm and closing to periplasm. See text for detailed description.
Paper: The Conformational Coupling and Translocation Mechanism of Vitamin B12 ATP-Binding Cassette Transporter BtuCD. Jingwei Weng, et al. Biophys J. 2008 Jan 15;94(2):612-621. PMC2157262, F5
Pathway figure: A proposed mechanism of vitamin B12 transport cycle
